MNXR199382: reaction in the MetaNetX namespace

Reaction: a LolA lipoprotein chaperone [side 1] + an N-acyl-(S-diacyl-sn-glyceryl)-L-cysteinyl-[lipoprotein] [side 2] = a LolA-lipoprotein complex [side 1]
Not balanced or not checked. Transport between compartments.
Compounds:
- a LolA lipoprotein chaperone (MNXM1136379; metacycM:LolA)
- an N-acyl-(S-diacyl-sn-glyceryl)-L-cysteinyl-[lipoprotein] (MNXM166796; metacycM:a-mature-triacylated-lipoprotein), C9H9NO6S*4, charge 0, SMILES [*]C(=O)N[C@@H](CSC[C@@H](COC([*])=O)OC([*])=O)C([*])=O
- a LolA-lipoprotein complex (MNXM1136380; metacycM:LolA-Lipoprotein-Complex)

The same reaction in each source database:
- MetaCyc RXN-22553: a LolA-lipoprotein complex [inside] => an N-acyl-(S-diacyl-sn-glyceryl)-L-cysteinyl-[lipoprotein] [CCO-MEMBRANE] + a LolA lipoprotein chaperone [inside]
